Sphingomyelins
Loxosceles laeta, Comparative Toxicogenomics Database, MeSH D013109

Interactions in context:
- PLD1 protein results in increased hydrolysis of Sphingomyelins (PMID 21692149)
